A KEGG reference pathway (all organisms)

## Reaction sequence 1
Step 1: D-Glucose 1-phosphate => dTDP-glucose. Reaction R02328: dTTP + D-Glucose 1-phosphate <=> Diphosphate + dTDP-glucose [EC 2.7.7.24]. Catalysed by glucose-1-phosphate thymidylyltransferase (rfbA, rmlA, K00973); UDP-N-acetylglucosamine diphosphorylase / glucose-1-phosphate thymidylyltransferase / UDP-N-acetylgalactosamine diphosphorylase / glucosamine-1-phosphate N-acetyltransferase / galactosamine-1-phosphate N-acetyltransferase (K23144). Genes: E. coli rfbA, rffH.
Step 2: dTDP-glucose => dTDP-4-oxo-6-deoxy-D-glucose. Reaction R06513: dTDP-glucose <=> dTDP-4-oxo-6-deoxy-D-glucose + H2O [EC 4.2.1.46]. Catalysed by dTDP-glucose 4,6-dehydratase (rfbB, rmlB, K01710). Genes: human TGDS; E. coli rfbB, rffG.
Step 3: Reaction R06514: dTDP-4-oxo-6-deoxy-D-glucose <=> dTDP-4-dehydro-beta-L-rhamnose [EC 5.1.3.13]. Catalysed by dTDP-4-dehydrorhamnose 3,5-epimerase (rfbC, rmlC, K01790); dTDP-4-dehydrorhamnose 3,5-epimerase/reductase (rfbCD, rmlCD, K23987). Genes: E. coli rfbC.
Step 4: dTDP-4-dehydro-beta-L-rhamnose => dTDP-L-rhamnose. Reaction R02777: dTDP-L-rhamnose + NADP+ <=> dTDP-4-dehydro-beta-L-rhamnose + NADPH + H+ [EC 1.1.1.133]. Catalysed by dTDP-4-dehydrorhamnose reductase (rfbD, rmlD, K00067); dTDP-4-dehydrorhamnose 3,5-epimerase/reductase (rfbCD, rmlCD, K23987). Genes: E. coli rfbD.

## Further reactions
* D-Glucose 1-phosphate => NDP-N-methyl-L-glucosamine. Reaction R05512: D-Glucose 1-phosphate + Nucleoside triphosphate + Amino group donor + Activated methyl group <=> NDP-N-methyl-L-glucosamine + Orthophosphate.
* NDP-N-methyl-L-glucosamine + O-(1->4)-alpha-L-Dihydrostreptosyl-streptidine 6-phosphate => Dihydrostreptomycin 6-phosphate. Reaction R06365: O-(1->4)-alpha-L-Dihydrostreptosyl-streptidine 6-phosphate + NDP-N-methyl-L-glucosamine <=> Dihydrostreptomycin 6-phosphate + NDP.
* Dihydrostreptomycin 6-phosphate => Streptomycin 6-phosphate. Reaction R05515: Streptomycin 6-phosphate + NADH + H+ <=> Dihydrostreptomycin 6-phosphate + NAD+.
* Streptomycin 6-phosphate => Streptomycin. Reaction R02228: Streptomycin 6-phosphate + H2O <=> Streptomycin + Orthophosphate [EC 3.1.3.39]. Catalysed by streptomycin-6-phosphatase (strK, K04342).
* Streptomycin => Streptomycin 6-phosphate. Reaction R02225: ATP + Streptomycin <=> ADP + Streptomycin 6-phosphate [EC 2.7.1.72]. Catalysed by streptomycin 6-kinase (aphD, strA, K12570).
* Reaction R08639: D-Glucose 1-phosphate <=> D-Glucose 6-phosphate [EC 5.4.2.2, 5.4.2.5]. Catalysed by phosphoglucomutase (pgm, K01835); phosphomannomutase / phosphoglucomutase (pmm-pgm, K15778). Genes: human PGM1; budding yeast PGM1, PGM2, PRM15; Arabidopsis PGM3, PGM2, PGM; E. coli pgm.
* Reaction R07324: D-Glucose 6-phosphate <=> 1D-myo-Inositol 3-phosphate [EC 5.5.1.4]. Catalysed by myo-inositol-1-phosphate synthase (INO1, ISYNA1, K01858). Genes: human ISYNA1; budding yeast INO1; Arabidopsis MIPS2, MIPS1, MIPS3.
* 1D-myo-Inositol 3-phosphate => myo-Inositol. Reaction R01187: 1D-myo-Inositol 3-phosphate + H2O <=> myo-Inositol + Orthophosphate [EC 3.1.3.25]. Catalysed by myo-inositol-1(or 4)-monophosphatase (IMPA, suhB, K01092). Genes: human IMPA1, IMPA2; budding yeast INM2, INM1; Arabidopsis IMPL1; E. coli suhB.
* myo-Inositol => 2,4,6/3,5-Pentahydroxycyclohexanone. Reaction R01183: myo-Inositol + NAD+ <=> 2,4,6/3,5-Pentahydroxycyclohexanone + NADH + H+ [EC 1.1.1.18]. Catalysed by myo-inositol 2-dehydrogenase / D-chiro-inositol 1-dehydrogenase (iolG, K00010).
* 2,4,6/3,5-Pentahydroxycyclohexanone => 1-Amino-1-deoxy-scyllo-inositol. Reaction R02781: L-Glutamine + 2,4,6/3,5-Pentahydroxycyclohexanone <=> 2-Oxoglutaramate + 1-Amino-1-deoxy-scyllo-inositol [EC 2.6.1.50]. Catalysed by L-glutamine:scyllo-inosose aminotransferase (stsC, K05957).
* 1-Amino-1-deoxy-scyllo-inositol => 1-Amino-1-deoxy-scyllo-inositol 4-phosphate. Reaction R03384: ATP + 1-Amino-1-deoxy-scyllo-inositol <=> ADP + 1-Amino-1-deoxy-scyllo-inositol 4-phosphate [EC 2.7.1.65]. Catalysed by scyllo-inosamine 4-kinase (stsE, K04339).
* 1-Amino-1-deoxy-scyllo-inositol 4-phosphate => 1-Guanidino-1-deoxy-scyllo-inositol 4-phosphate. Reaction R03477: L-Arginine + 1-Amino-1-deoxy-scyllo-inositol 4-phosphate <=> L-Ornithine + 1-Guanidino-1-deoxy-scyllo-inositol 4-phosphate [EC 2.1.4.2]. Catalysed by scyllo-inosamine-4-phosphate amidinotransferase 1 (strB1, K04340).
* 1-Guanidino-1-deoxy-scyllo-inositol 4-phosphate => 1-Guanidino-1-deoxy-scyllo-inositol. Reaction R03496: 1-Guanidino-1-deoxy-scyllo-inositol 4-phosphate + H2O <=> 1-Guanidino-1-deoxy-scyllo-inositol + Orthophosphate [EC 3.1.3.40]. Enzyme: guanidinodeoxy-scyllo-inositol-4-phosphatase.
* Reaction R08843: 1-Guanidino-1-deoxy-scyllo-inositol <=> 1D-1-Guanidino-1-deoxy-3-dehydro-scyllo-inositol.
* 1D-1-Guanidino-1-deoxy-3-dehydro-scyllo-inositol => 1D-1-Guanidino-3-amino-1,3-dideoxy-scyllo-inositol. Reaction R03502: 1D-1-Guanidino-3-amino-1,3-dideoxy-scyllo-inositol + Pyruvate <=> 1D-1-Guanidino-1-deoxy-3-dehydro-scyllo-inositol + L-Alanine [EC 2.6.1.56]. Enzyme: 1D-1-guanidino-3-amino-1,3-dideoxy-scyllo-inositol transaminase.
* 1D-1-Guanidino-3-amino-1,3-dideoxy-scyllo-inositol => N1-Amidinostreptamine 6-phosphate. Reaction R08844: ATP + 1D-1-Guanidino-3-amino-1,3-dideoxy-scyllo-inositol <=> ADP + N1-Amidinostreptamine 6-phosphate [EC 2.7.1.-].
* N1-Amidinostreptamine 6-phosphate => Streptidine 6-phosphate. Reaction R05547: N1-Amidinostreptamine 6-phosphate + L-Arginine <=> Streptidine 6-phosphate + L-Ornithine.
* dTDP-L-dihydrostreptose + Streptidine 6-phosphate => O-(1->4)-alpha-L-Dihydrostreptosyl-streptidine 6-phosphate. Reaction R04222: dTDP-L-dihydrostreptose + Streptidine 6-phosphate <=> dTDP + O-(1->4)-alpha-L-Dihydrostreptosyl-streptidine 6-phosphate [EC 2.4.2.27]. Catalysed by dTDP-dihydrostreptose-streptidine-6-phosphate dihydrostreptosyltransferase (K04341).
* Reaction R05516: dTDP-L-rhamnose <=> dTDP-L-dihydrostreptose.
* D-Glucose => D-Glucose 6-phosphate. Reaction R00299: ATP + D-Glucose <=> ADP + D-Glucose 6-phosphate [EC 2.7.1.1, 2.7.1.2]. Catalysed by hexokinase (HK, K00844); glucokinase (glk, K00845); glucokinase (GCK, K12407); glucokinase (glk, K25026). Genes: human HK1, HK2, HK3, HKDC1, GCK; budding yeast GLK1, EMI2, HXK1, HXK2, NGK1; Arabidopsis HXK3, HKL1, HXK2, ATHXK4, HXK1, HKL3; E. coli glk.

This pathway is Streptomycin biosynthesis.
KEGG reference pathway map00521
Class: Metabolism > Biosynthesis of other secondary metabolites

Streptomycin is an aminocyclitol-aminoglycoside antibiotic produced by Streptomyces griseus. Streptomycin consists of aminocyclitol (streptidine), 6-deoxyhexose (streptose), and N-methyl-L-glucosamine moieties, which are formed by independent biosynthetic pathways. All of the moieties are derived from D-glucose. The streptidine moiety is synthesized via myo-inositol, which is then oxidized at C-1 and transaminated to give scyllo-inosamine. After phosphorylation, the compound is transamidinated by arginine. The same procedure is repeated at the C-3 position. The streptose moiety is made from D-glucose via a dTDP-glucose pathway. The exact biosynthetic route for the N-methyl-L-glucosamine moiety is unknown, though the biosynthetic gene cluster have been proposed.

## Modules
* dTDP-L-Rha biosynthesis, Glc-1P => dTDP-L-Rha (M00793)

## Related pathways
* Polyketide sugar unit biosynthesis (map00523)
* Neomycin, kanamycin and gentamicin biosynthesis (map00524)
* Aminoglycosides (map07021)

## Cross-references
* GO: 0019872

## References
* Wehmeier UF and Piepersberg W. Enzymology of aminoglycoside biosynthesis-deduction from gene clusters. Methods Enzymol 459:459-91 (2009) doi:10.1016/S0076-6879(09)04619-9
* Flatt PM and Mahmud T. Biosynthesis of aminocyclitol-aminoglycoside antibiotics and related compounds. Nat Prod Rep 24:358-92 (2007) doi:10.1039/b603816f
* Walker JB. Possible evolutionary relationships between streptomycin and bluensomycin biosynthetic pathways: detection of novel inositol kinase and O-carbamoyltransferase activities. J Bacteriol 172:5844-51 (1990) PMID:1698764
* Ohnuki T et al. Self-cloning in Streptomyces griseus of an str gene cluster for streptomycin biosynthesis and streptomycin resistance. J Bacteriol 164:85-94 (1985) PMID:2995326
* Ahlert J et al. Identification of stsC, the gene encoding the L-glutamine:scyllo-inosose aminotransferase from streptomycin-producing Streptomycetes. Arch Microbiol 168:102-13 (1997) PMID:9238101
* Distler J et al. Streptomycin biosynthesis and its regulation in Streptomycetes. Gene 115:105-11 (1992) PMID:1377151
* Mansouri K and Piepersberg W. Genetics of streptomycin production in Streptomyces griseus: nucleotide sequence of five genes, strFGHIK, including a phosphatase gene. Mol Gen Genet 228:459-69 (1991) PMID:1654502
* Fritsche E et al. Crystal structure of L-arginine:inosamine-phosphate amidinotransferase StrB1 from Streptomyces griseus: an enzyme involved in streptomycin biosynthesis. Biochemistry 37:17664-72 (1998) PMID:9922132
* PubMed ids linked to this entry: 1377151, 1654502, 1698764, 17390001, 19362651, 2995326, 9922132, 9238101
